ECT2: pathway-derived functional interactions
Reactome functional interaction network. Organism: Homo sapiens.

- ECT2 acts on [activation, catalysis] RHOA.
- ECT2 acts on [catalysis] RAC1, RHOB, RHOC.
- ECT2 is acted on by [activation] PLK1.
- ECT2 is acted on by [expression control] EP300, FOXA1.